Candidate Homo sapiens genes, from OCR of the figure and alias matching: G6PD, TKT, TALDO1, FASN, ME1, PGD, BLVRB, BLVRA, CD36, HMOX1, FECH, FTL, IDH1, FTH1, GCLC, GCLM, GPX4

Caption: Regulation of major metabolism pathways by Nrf2. Nrf2 plays an essential role in regulating major metabolism pathways. As shown in the figure, genes in red and blue font indicate positive and negative regulation by Nrf2, respectively. In glycolysis, Nrf2 activation results in the downregulation of pyruvate kinase (PK). In pentose phosphate pathway, glucose-6-phosphate dehydrogenase (G6PD) and 6-phosphogluconate dehydrogenase (PGD) is rate-limiting enzymes, which are positively regulated by Nrf2. Nrf2 also controls the non-oxidative part of pentose phosphate pathway by increasing the levels of transaldolase 1 (TALDO1) and transketolase (TKT). In terms of NAPDH metabolism, G6PD and PGD are key enzymes of NADPH production. Nrf2 also positively regulates malic enzyme 1 (ME1) and isocitrate dehydrogenase 1 (IDH1), indicating that NADPH generation depends heavily on Nrf2. Nrf2 also participates in glutathione metabolism. Glutamate-cysteine ligase catalytic (GCLC) and modifier (GCLM) subunits regulated by Nrf2 consume NADPH in the synthesis of glutathione. Other ingredients of glutathione including glutamate and cysteine are leveled by system Xc- (xCT), another Nrf2 targeted gene, which can channel the movement of glutamate and cysteine. Iron metabolism is controlled by Nrf2 in the heme metabolism arm and iron storage arm. ATP binding cassette subfamily B member 6 (ABCG6) and Ferrochelatase (FECH) participate in heme synthesis. Biliverdin reductase A and B (BLVRA/B) and heme oxygenase (decycling) 1 (HMOX1) are enrolled in heme degradation. Ferritin light chain (FTL) and ferritin heavy chain 1 (FTH1) engage in iron pool balance. These proteins are directly or indirectly regulated by Nrf2. Ferroptosis induced by the accumulation of free iron results from peroxidized fatty acids, which can be rescued by glutathione peroxidase 4 (GPX4), regulated by Nrf2. Further, fatty acid metabolism is negatively adjusted by Nrf2. ATP-citrate lyase (ACL), acetyl-CoA carboxylase 1 (ACC1), fatty acid synthase (FASN), and stearoyl CoA desaturase 1 (SCD1) are key enzymes in fatty acid synthesis. In terms of fatty acid oxidation, Nrf2 positively regulates carnitine palmitoyltransferase 1 (CPT1) and CD36, which channel fatty acids through the membrane of mitochondria for oxidation. The influence of Nrf2 on fatty acid metabolism can alter ferroptosis, as it may affect the distribution of fatty acids.
Paper: Nrf2 Mediates Metabolic Reprogramming in Non-Small Cell Lung Cancer. Jiangang Zhao, et al. Front Oncol. 2020;10:578315. PMC7726415, F1
Pathway figure: Major metabolism pathways by Nrf2
